Glycolysis in Pseudomonas aeruginosa (strain LESB58)

Class: Carbohydrate degradation

Sub-pathway: D-glyceraldehyde 3-phosphate and glycerone phosphate from D-glucose
Step 2 of 4: Glucose-6-phosphate isomerase, gene pgi (PLES_51171), UniProt B7V1E4, EC 5.3.1.9
  alpha-D-glucose 6-phosphate = beta-D-fructose 6-phosphate [RHEA:11816]
  Location: Cytoplasm
  Function: Catalyzes the reversible isomerization of glucose-6-phosphate to fructose-6-phosphate.
  Evidence for the pathway: by sequence model

Sub-pathway: D-glyceraldehyde 3-phosphate from glycerone phosphate
Step 1 of 1: Triosephosphate isomerase, gene tpiA (PLES_51331), UniProt B7V1G0, EC 5.3.1.1
  D-glyceraldehyde 3-phosphate = dihydroxyacetone phosphate [RHEA:18585]
  Location: Cytoplasm
  Function: Involved in the gluconeogenesis. Catalyzes stereospecifically the conversion of dihydroxyacetone phosphate (DHAP) to D-glyceraldehyde-3-phosphate (G3P).
  Evidence for the pathway: by sequence model

Sub-pathway: pyruvate from D-glyceraldehyde 3-phosphate
Step 2 of 5: Phosphoglycerate kinase, gene pgk (PLES_05501), UniProt B7V4D9, EC 2.7.2.3
  (2R)-3-phosphoglycerate + ATP = (2R)-3-phospho-glyceroyl phosphate + ADP [RHEA:14801]
  Location: Cytoplasm
  Evidence for the pathway: by sequence model
Step 4 of 5: Enolase, gene eno (PLES_14001), UniProt B7V7V4, EC 4.2.1.11
  (2R)-2-phosphoglycerate = phosphoenolpyruvate + H2O [RHEA:10164]
  Cofactors: Mg(2+)
  Location: Cytoplasm. Secreted. Cell surface
  Function: Catalyzes the reversible conversion of 2-phosphoglycerate (2-PG) into phosphoenolpyruvate (PEP). It is essential for the degradation of carbohydrates via glycolysis.
  Evidence for the pathway: by sequence model
